Caption: Proposed mechanism of Pin1 in the reversal of PAH. Juglone inhibits Pin1 activity which (i) blocks proliferation through inhibition of cell cycle proteins; (ii) inhibits inflammation through blocking the NFκB pathway; (iii) inhibits TGF-β signalling via pSmad2/3 and enhances BMP signalling via pSmad1/5/8-Id1/3 axis. Abnormal proliferation and excessive inflammation along with enhanced TGF-β signalling and impaired BMP signalling leads to initiation and progression of PAH. Inhibition of Pin1 with selective Pin1 inhibitors might reverse the abnormal remodelling and inhibits PAH
Paper: Inhibition of the prolyl isomerase Pin1 improves endothelial function and attenuates vascular remodelling in pulmonary hypertension by inhibiting TGF-β signalling. Kondababu Kurakula, et al. Angiogenesis. 2022;25(1):99-112. PMC8813847, F6
Pathway figure: Inhibition of the prolyl isomerase Pin1 improves endothelial function and attenuates vascular remodelling in pulmonary hypertension by inhibiting TGFB signalling
